# SCF E3 ubiquitin ligase complex, TSPAN17 variant
Organism: Homo sapiens
Complex Portal accession: CPX-8108
Also called: SCF-FBXO23 complex; CRL1-FBXO23 complex; SCF-FBX23 complex; SCF-TSPAN17 complex
Assembly: Heterotetramer

E3 ubiquitin ligase which catalyzes the transfer of ubiquitin from an E2 enzyme to a substrate bound to a substrate receptor by promoting the formation of an isopeptide bond between the Ub carboxy-terminus and specific lysine side chains on the substrate. SCF-TSPAN17 target proteins include the GTPase-activating protein FLCN (Q8NFG4) which plays a role in the cellular response to amino acid availability through regulation of the mTORC1 signaling cascade

Properties: The cullin protein (CUL1) acts as an assembly factor that provides a scaffold for assembly of a RING box-domain protein (RBX1), the adaptor protein (SKP1) and a substrate receptor. CUL1 consists of an N-terminal helical region that adopts a long stalk-like structure and binds the SKP1-F box protein, and a C-terminal globular domain that binds RBX1. CUL1 binds the SKP1-F box protein complex through the N-terminal portion of its first cullin repeat interacting with both SKP1 and the F-box motif

Gene Ontology: SCF ubiquitin ligase complex (GO:0019005); SCF-dependent proteasomal ubiquitin-dependent protein catabolic process (GO:0031146); ubiquitin binding (GO:0043130); ubiquitin protein ligase activity (GO:0061630)

Components:
1. RBX1 (E3 ubiquitin-protein ligase RBX1, UniProt P62877), 1 copy
2. SKP1 (S-phase kinase-associated protein 1, UniProt P63208), 1 copy
3. CUL1 (Cullin-1, UniProt Q13616), 1 copy
4. TSPAN17 (Tetraspanin-17, UniProt Q96FV3), 1 copy

EC: 2.3.2.32
PDB structures: 1LDJ
Evidence: biological system reconstruction evidence based on inference from background scientific knowledge used in manual assertion (ECO:0005547)
References: PMID 35301243, PMID 34445249, PMID 15520277